IL-18 signaling pathway
A comprehensive pathway map of IL-18-mediated signalling. D.A.B Rex, et al. J Cell Commun Signal. 2020 Jun;14(2):257-266. PMC7272533, F1

Schematic representation of IL-18 signaling pathway. Schematic representation of IL-18 induced signaling reactions. The signaling pathway map represents molecules involved in ligand-receptor interactions and IL-18 induced downstream molecular events including molecular association, catalysis, translocation, and gene regulation events. Information regarding the post-translational modification site and the residue is also shown in the pathway.

Possible Homo sapiens genes, matched automatically to the figure's text: IL18, FAS, POR, PTEN, CHUK, BAD, LCK, PRKCA, BAX, CYCS, JUN, FOS, REL, ATF3, DES, RELA, FADD, ACR, DEK, ATR, TRIL, ACADS, CAT, NACA, PTMS, MEST, CA1
